Organism: Homo sapiens

Regulation collected from pathway and interaction resources:
TGFBR1 (TGF-beta receptor type-1) acts on [this gene product] [HPRD, PhosphoPoint; PMID 15761153]
Binding partners, no direction known: CHD8 [HINT, Lit-BM-17, SPIKE; PMID 20085832, 24705355]; DPY30 [BioGRID, DIP, HINT, HPRD, HuRI, IntAct, Lit-BM-17, SPIKE; PMID 22231628, 35563756, 36065180, 23995757, 25456412, 17500065, 19556245, 33961781, 36095189, 16189514, 21516116, 23414517, 25416956, 31515488, 32296183]; HCFC1 [HINT, IntAct, SPIKE; PMID 12670868, 15199122, 23870121, 33961781, 17145710]; HCFC2 [HINT, SPIKE; PMID 15199122, 33961781, 17145710]; KMT2A [HINT, HPRD, IntAct, SPIKE; PMID 15960975, 16892064, 19556245, 23870121, 24235145, 26886794, 27563068, 28182322, 31485071, 31544921, 33961781, 34012049, 34928138, 36108631, 15199122, 16878130, 17145710]; KMT2B [HINT, HPRD, SPIKE; PMID 23995757, 26886794, 27563068, 32697937, 33961781, 16603732, 17145710]; KMT2C [HINT, IntAct; PMID 12482968, 17500065, 23870121, 26324722, 26886794, 27563068, 31485071, 33961781, 36108631]; KMT2D [HINT, HPRD, SPIKE; PMID 12482968, 16603732, 17178841, 17925232, 26886794, 27563068, 33961781, 17145710]; NCOA6 [HINT, IntAct; PMID 12482968, 17178841, 17500065, 17925232, 19047629, 19433796, 23870121, 33961781]; PAXIP1 [HINT, IntAct; PMID 17178841, 17500065, 17925232, 33961781]; RBBP5 [DIP, HINT, HuRI, IntAct, Lit-BM-17, SPIKE; PMID 21220120, 26886794, 12482968, 15199122, 16603732, 16878130, 16892064, 17178841, 17500065, 17925232, 19131338, 19556245, 23870121, 25593305, 31485071, 31544921, 32697937, 33961781, 34928138, 36095189, 36108631, 21516116, 23414517, 25416956, 32296183, 15960974, 16253997, 21124902, 21285357, 17145710]; SMAD9 [HPRD, SPIKE; PMID 15231748, 16189514]; TP53 [HINT, IntAct; PMID 19433796, 23870121, 33961781]; UNC119 [HPRD, SPIKE; PMID 16169070]

Intercellular roles and location: intracellular

Target: ASH2L
Identifier: Q9UBL3
Protein name: Set1/Ash2 histone methyltransferase complex subunit ASH2